iEcE24377_1341: Cofactor and Prosthetic Group Biosynthesis (part 2 of 2)
Organism: Escherichia coli O139:H28 str. E24377A
228 reactions and 180 genes.

109. Formaldehyde glutathione ligase (spontaneous), EC 4.4.1.22
   Formaldehyde + Reduced glutathione ⇌ Hydroxymethylglutathione  (cytosol)
   Genes: none (spontaneous)

110. Formaldehyde dehydrogenase, EC 1.1.1.284
   Hydroxymethylglutathione + NAD+ ⇌ S-Formylglutathione + H+ + NADH  (cytosol)
   Genes: EcE24377A_0381

111. S-Formylglutathione hydralase, EC 3.1.2.12
   S-Formylglutathione + H2O → Formate + Reduced glutathione + H+  (cytosol)
   Genes: fghA2 or fghA1

112. Glutathione oxidoreductase, EC 1.8.1.7
   Oxidized glutathione + H+ + NADPH ⇌ 2 Reduced glutathione + NADP+  (cytosol)
   Genes: gor

113. O-Phospho-4-hydroxy-L-threonine:2-oxoglutarate aminotransferase, EC 2.6.1.52
   L-Glutamate + 2-Oxo-3-hydroxy-4-phosphobutanoate ⇌ 2-Oxoglutarate + O-Phospho-4-hydroxy-L-threonine  (cytosol)
   Genes: serC

114. 2-succinyl-5-enolpyruvyl-6-hydroxy-3-cyclohexene-1-carboxylate synthase, EC 2.2.1.9
   2-Oxoglutarate + H+ + Isochorismate → 2-succinyl-5-enolpyruvyl-6-hydroxy-3-cyclohexene-1-carboxylate + CO2  (cytosol)
   Genes: menD

115. 2-succinyl-6-hydroxy-2,4-cyclohexadiene 1-carboxylate synthase, EC 4.2.99.20
   2-succinyl-5-enolpyruvyl-6-hydroxy-3-cyclohexene-1-carboxylate → 2-Succinyl-6-hydroxy-2,4-cyclohexadiene-1-carboxylate + Pyruvate  (cytosol)
   Genes: EcE24377A_2559

116. O-succinylbenzoate-CoA synthase, EC 4.2.1.113
   2-Succinyl-6-hydroxy-2,4-cyclohexadiene-1-carboxylate → H2O + O-Succinylbenzoate  (cytosol)
   Genes: menC

117. O-succinylbenzoate-CoA ligase, EC 6.2.1.26
   ATP + CoA + O-Succinylbenzoate → AMP + Diphosphate + O-Succinylbenzoyl-CoA  (cytosol)
   Genes: menE

118. 1,4-dihydroxy-2-napthoyl-CoA synthase
   H+ + O-Succinylbenzoyl-CoA → 1,4-dihydroxy-2-napthoyl-CoA + H2O  (cytosol)
   Genes: menB

119. 1,4-dihydroxy-2-napthoyl-CoA thioesterase
   1,4-dihydroxy-2-napthoyl-CoA + H2O → CoA + 1,4-Dihydroxy-2-naphthoate + H+  (cytosol)
   Genes: ybgC

120. Naphthoate synthase, EC 4.1.3.36
   O-Succinylbenzoyl-CoA → CoA + 1,4-Dihydroxy-2-naphthoate  (cytosol)
   Genes: menB

121. 4-Hydroxy-L-threonine synthase, EC 4.2.3.1
   H2O + O-Phospho-4-hydroxy-L-threonine → 4-Hydroxy-L-threonine + Phosphate  (cytosol)
   Genes: thrC

122. 4-Hydroxy-L-threonine kinase, EC 2.7.1
   4-Hydroxy-L-threonine + ATP → ADP + H+ + O-Phospho-4-hydroxy-L-threonine  (cytosol)
   Genes: thrB

123. Aspartate 1-decarboxylase, EC 4.1.1.15, 4.1.1.11
   L-Aspartate + H+ → Beta-Alanine + CO2  (cytosol)
   Genes: panD

124. Pantothenate synthase, EC 6.3.2.1
   Beta-Alanine + ATP + (R)-Pantoate → AMP + H+ + (R)-Pantothenate + Diphosphate  (cytosol)
   Genes: panC

125. Pantothenate kinase, EC 2.7.1.33
   ATP + (R)-Pantothenate → D-4'-Phosphopantothenate + ADP + H+  (cytosol)
   Genes: coaA

126. Phosphopantothenate-cysteine ligase, EC 6.3.2.5
   D-4'-Phosphopantothenate + CTP + L-Cysteine → N-((R)-4-Phosphopantothenoyl)-L-cysteine + CMP + H+ + Diphosphate  (cytosol)
   Genes: coaBC

127. Phosphopantothenoylcysteine decarboxylase, EC 4.1.1.36
   N-((R)-4-Phosphopantothenoyl)-L-cysteine + H+ → CO2 + Pantetheine 4'-phosphate  (cytosol)
   Genes: coaBC

128. Pantetheine-phosphate adenylyltransferase, EC 2.7.7.3
   ATP + H+ + Pantetheine 4'-phosphate → Dephospho-CoA + Diphosphate  (cytosol)
   Genes: coaD

129. Dephospho-CoA kinase, EC 2.7.1.24
   ATP + Dephospho-CoA → ADP + CoA + H+  (cytosol)
   Genes: coaE

130. Triphosphoribosyl-dephospho-CoA synthase, EC 2.4.2.52
   ATP + Dephospho-CoA → 2'-(5''-triphosphoribosyl)-3'-dephospho-CoA + Adenine  (cytosol)
   Genes: citG

131. L-aspartate oxidase
   L-Aspartate + Ubiquinone-8 → H+ + Iminoaspartate + Ubiquinol-8  (cytosol)
   Genes: nadB

132. Quinolinate synthase, EC 2.5.1.72
   Dihydroxyacetone phosphate + Iminoaspartate → 2 H2O + Phosphate + Quinolinate  (cytosol)
   Genes: nadA

133. Nicotinate-nucleotide diphosphorylase (carboxylating), EC 2.4.2.19
   2 H+ + 5-Phospho-alpha-D-ribose 1-diphosphate + Quinolinate → CO2 + Nicotinate D-ribonucleotide + Diphosphate  (cytosol)
   Genes: nadC

134. Nicotinate-nucleotide dimethylbenzimidazole phosphoribosyltransferase, EC 2.4.2.21
   5,6-Dimethylbenzimidazole + Nicotinate D-ribonucleotide → N1-(5-Phospho-alpha-D-ribosyl)-5,6-dimethylbenzimidazole + H+ + Nicotinate  (cytosol)
   Genes: cobT

135. Alpha-ribazole 5-phosphate phosphatase, EC 3.1.3.73
   N1-(5-Phospho-alpha-D-ribosyl)-5,6-dimethylbenzimidazole + H2O → Phosphate + N1-(alpha-D-ribosyl)-5,6-dimethylbenzimidazole  (cytosol)
   Genes: cobC

136. Adenosylcobalamin 5'-phosphate synthase, EC 2.7.8.26
   Adenosine-GDP-cobinamide + N1-(alpha-D-ribosyl)-5,6-dimethylbenzimidazole → Adenosylcobalamin + GMP + H+  (cytosol)
   Genes: cobS

137. Cob(I)alamin adenosyltransferase, EC 2.5.1.17
   ATP + Cob(I)alamin + H+ ⇌ Adenosylcobalamin + Inorganic triphosphate  (cytosol)
   Genes: btuR

138. Cobinamide adenyltransferase, EC 2.5.1.17
   ATP + Cobinamide + H+ ⇌ Adenosyl cobinamide + Inorganic triphosphate  (cytosol)
   Genes: btuR

139. Adenosyl cobinamide kinase, EC 2.7.1.156
   Adenosyl cobinamide + ATP → Adenosyl cobinamide phosphate + ADP + H+  (cytosol)
   Genes: cobU

140. Adenosyl cobinamide phosphate guanyltransferase, EC 2.7.7.62
   Adenosyl cobinamide phosphate + GTP + H+ → Adenosine-GDP-cobinamide + Diphosphate  (cytosol)
   Genes: cobU

141. Adenosylcobalamin phosphate synthase
   N1-(5-Phospho-alpha-D-ribosyl)-5,6-dimethylbenzimidazole + Adenosine-GDP-cobinamide → Adenosylcobalamin-phosphate + GMP + H+  (cytosol)
   Genes: cobS

142. Adenosylcobalamin phosphate phosphatase
   Adenosylcobalamin-phosphate [cytosol] + H2O [periplasm] → Adenosylcobalamin [cytosol] + Phosphate [periplasm]
   Genes: cobC

143. Nicotinic acid mononucleotide pyrophosphorylase, EC 6.3.4.21
   ATP + H2O + Nicotinate + 5-Phospho-alpha-D-ribose 1-diphosphate → ADP + Nicotinate D-ribonucleotide + Phosphate + Diphosphate  (cytosol)
   Genes: pncB

144. L-aspartate oxidase
   L-Aspartate + Menaquinone 8 → H+ + Iminoaspartate + Menaquinol 8  (cytosol)
   Genes: nadB

145. L-aspartate oxidase, EC 1.5.99
   L-Aspartate + Fumarate → H+ + Iminoaspartate + Succinate  (cytosol)
   Genes: nadB

146. L-aspartate oxidase, EC 1.4.3.16
   L-Aspartate + O2 → Hydrogen peroxide + H+ + Iminoaspartate  (cytosol)
   Genes: nadB

147. Chorismate pyruvate lyase, EC 4.1.3.40
   Chorismate → 4-Hydroxybenzoate + Pyruvate  (cytosol)
   Genes: ubiC

148. Cyclic pyranopterin monophosphate synthase, EC 4.1.99.18
   GTP + H2O → Cyclic pyranopterin monophosphate + Diphosphate  (cytosol)
   Genes: moaA and moaC

149. 3,4-Dihydroxy-2-butanone-4-phosphate synthase, EC 4.1.99.12
   D-Ribulose 5-phosphate → 3,4-dihydroxy-2-butanone 4-phosphate + Formate + H+  (cytosol)
   Genes: ribB

150. Riboflavin synthase, EC 2.5.1.9, 2.5.1.78
   4-(1-D-Ribitylamino)-5-aminouracil + 3,4-dihydroxy-2-butanone 4-phosphate → 6,7-Dimethyl-8-(1-D-ribityl)lumazine + 2 H2O + Phosphate  (cytosol)
   Genes: ribE

151. Riboflavin synthase, EC 2.5.1.9
   2 6,7-Dimethyl-8-(1-D-ribityl)lumazine → 4-(1-D-Ribitylamino)-5-aminouracil + Riboflavin  (cytosol)
   Genes: ribH

152. Flavin reductase, EC 1.5.1.41, 1.5.1.30
   H+ + NADPH + Riboflavin → NADP+ + Reduced riboflavin  (cytosol)
   Genes: fre or (cysI and cysJ)

153. Flavin reductase (NAD), EC 1.5.1.41, 1.5.1.36
   H+ + NADH + Riboflavin → NAD+ + Reduced riboflavin  (cytosol)
   Genes: fre

154. Riboflavin kinase, EC 2.7.1.26
   ATP + Riboflavin → ADP + FMN + H+  (cytosol)
   Genes: ribF

155. FMN adenylyltransferase, EC 2.7.7.2
   ATP + FMN + H+ → FAD + Diphosphate  (cytosol)
   Genes: ribF

156. FMN reductase, EC 1.5.1.41, 1.5.1.42, 1.5.1.36, 1.5.1.39, 1.5.1.-
   FMN + H+ + NADH → Reduced FMN + NAD+  (cytosol)
   Genes: EcE24377A_1052 or fre

157. FMN reductase, EC 1.5.1.38, 1.5.1.39, 1.5.1.-
   FMN + H+ + NADPH → Reduced FMN + NADP+  (cytosol)
   Genes: fre or EcE24377A_1052 or (cysI and cysJ)

158. 2,3-dihydroxybenzoylserine hydrolase
   2,3-dihydroxybenzoylserine + H2O → 2,3-Dihydroxybenzoate + L-Serine  (cytosol)

159. 2,3-dihydro-2,3-dihydroxybenzoate dehydrogenase, EC 1.3.1.28
   2,3-Dihydro-2,3-dihydroxybenzoate + NAD+ ⇌ 2,3-Dihydroxybenzoate + H+ + NADH  (cytosol)
   Genes: entA

160. 2,3-dihydroxybenzoate adenylate synthase, EC 2.7.7.58
   2,3-Dihydroxybenzoate + ATP + H+ → (2,3-Dihydroxybenzoyl)adenylate + Diphosphate  (cytosol)
   Genes: entE

161. Enterochelin synthase
   3 (2,3-Dihydroxybenzoyl)adenylate + 3 L-seryl-AMP → 6 AMP + Enterochelin + 9 H+  (cytosol)
   Genes: entD

162. (L-seryl)adenylate synthase
   ATP + H+ + L-Serine ⇌ Diphosphate + L-seryl-AMP  (cytosol)
   Genes: entF

163. 4-amino-2-methyl-5-phosphomethylpyrimidine synthetase
   5-amino-1-(5-phospho-D-ribosyl)imidazole + H2O + NAD+ → 4-Amino-2-methyl-5-phosphomethylpyrimidine + 2 Formate + 3 H+ + NADH  (cytosol)
   Genes: thiC

164. Phosphomethylpyrimidine kinase, EC 2.7.4.7
   4-Amino-2-methyl-5-phosphomethylpyrimidine + ATP → 2-Methyl-4-amino-5-hydroxymethylpyrimidine diphosphate + ADP  (cytosol)
   Genes: thiD

165. 2-Methyl-4-amino-5-hydroxymethylpyrimidine diphosphatase
   2-Methyl-4-amino-5-hydroxymethylpyrimidine diphosphate + H2O → 4-Amino-2-methyl-5-phosphomethylpyrimidine + H+ + Phosphate  (cytosol)
   Genes: cof or EcE24377A_1297

166. 1-Deoxy-D-xylulose kinase, EC 2.7.1
   ATP + 1-deoxy-D-xylulose → ADP + 1-deoxy-D-xylulose 5-phosphate + H+  (cytosol)
   Genes: xylB

167. Erythrose 4-phosphate dehydrogenase, EC 1.2.1.72
   D-Erythrose 4-phosphate + H2O + NAD+ ⇌ 4-Phospho-D-erythronate + 2 H+ + NADH  (cytosol)
   Genes: epd or gapA

168. Erythronate 4-phosphate (4per) dehydrogenase, EC 1.1.1.290
   4-Phospho-D-erythronate + NAD+ ⇌ H+ + NADH + 2-Oxo-3-hydroxy-4-phosphobutanoate  (cytosol)
   Genes: pdxB

169. FAD reductase, EC 1.5.1.37, 1.5.1.36, 1.5.1.45
   FAD + H+ + NADH → FADH2 + NAD+  (cytosol)
   Genes: fre

170. FAD reductase, EC 1.5.1.45, 1.5.1.30
   FAD + H+ + NADPH → FADH2 + NADP+  (cytosol)
   Genes: cysI and cysJ

171. GDP diphosphokinase, EC 2.7.6.5
   ATP + GDP → AMP + H+ + Guanosine 3',5'-bis(diphosphate)  (cytosol)
   Genes: relA or spoT

172. Guanosine-3',5'-bis(diphosphate) 3'-diphosphatase, EC 3.1.7.2
   H2O + Guanosine 3',5'-bis(diphosphate) → GDP + Diphosphate  (cytosol)
   Genes: spoT

173. Glutathione hydralase (periplasmic), EC 3.4.19.13
   Reduced glutathione + H2O → Cys Gly + L-Glutamate  (periplasm)
   Genes: ggt

174. Hydroxyethylthiazole kinase, EC 2.7.1.50
   4-Methyl-5-(2-hydroxyethyl)-thiazole + ATP → 4-Methyl-5-(2-phosphoethyl)-thiazole + ADP + H+  (cytosol)
   Genes: thiM

175. GTP cyclohydrolase I, EC 3.5.4.16
   GTP + H2O → 2-Amino-4-hydroxy-6-(erythro-1,2,3-trihydroxypropyl)dihydropteridine triphosphate + Formate + H+  (cytosol)
   Genes: folE

176. 6-carboxy-5,6,7,8-tetrahydropterin synthase, EC 4.1.2.50
   2-Amino-4-hydroxy-6-(erythro-1,2,3-trihydroxypropyl)dihydropteridine triphosphate + H2O → Acetaldehyde + 6-carboxy-5,6,7,8-tetrahydropterin + H+ + Inorganic triphosphate  (cytosol)
   Genes: queD

177. 7-deaza-7-carboxyguanine synthase, EC 4.3.99.3
   6-carboxy-5,6,7,8-tetrahydropterin + H+ → 7-deaza-7-carboxyguanine + Ammonium  (cytosol)

178. 7-cyano-7-carbaguanine synthase, EC 6.3.4.20
   ATP + 7-deaza-7-carboxyguanine + Ammonium → ADP + H2O + H+ + Phosphate + 7-cyano-7-carbaguanine  (cytosol)
   Genes: queC

179. 7-cyano-7-deazaguanine reductase, EC 1.7.1.13
   3 H+ + 2 NADPH + 7-cyano-7-carbaguanine → 2 NADP+ + 7-aminomethyl-7-deazaguanine  (cytosol)
   Genes: queF

180. Dihydroneopterin triphosphate 2'-epimerase, EC 5.1.99.
   2-Amino-4-hydroxy-6-(erythro-1,2,3-trihydroxypropyl)dihydropteridine triphosphate ⇌ Dihydromonapterin-triphosphate  (cytosol)
   Genes: folX

181. Dihydroneopterin triphosphate pyrophosphatase, EC 3.6.1.67
   2-Amino-4-hydroxy-6-(erythro-1,2,3-trihydroxypropyl)dihydropteridine triphosphate + H2O → Dihydroneopterin monophosphate + H+ + Diphosphate  (cytosol)
   Genes: mutT or nudB

182. Dihydroneopterin monophosphate dephosphorylase, EC 3.6.1.-
   Dihydroneopterin monophosphate + H2O → Dihydroneopterin + Phosphate  (cytosol)

183. Dihydroneopterin aldolase reversible, EC 4.1.2.25
   Dihydroneopterin ⇌ 6-hydroxymethyl dihydropterin + Glycolaldehyde  (cytosol)
   Genes: folB

184. 6-hydroxymethyl-dihydropterin pyrophosphokinase, EC 2.7.6.3
   6-hydroxymethyl dihydropterin + ATP → 6-hydroxymethyl-dihydropterin pyrophosphate + AMP + H+  (cytosol)
   Genes: folK

185. Dihydroneopterin epimerase
   Dihydroneopterin ⇌ Dihydromonapterin  (cytosol)
   Genes: folB

186. Dihydromonapterin reductase
   Dihydromonapterin + H+ + NADPH → NADP+ + Tetrahydromonapterin  (cytosol)
   Genes: EcE24377A_1815

187. GTP cyclohydrolase II (25drapp), EC 3.5.4.25
   GTP + 3 H2O → 2,5-Diamino-6-(ribosylamino)-4-(3H)-pyrimidinone 5'-phosphate + Formate + 2 H+ + Diphosphate  (cytosol)
   Genes: ribA

188. Diaminohydroxyphosphoribosylaminopryrimidine deaminase (25drapp), EC 3.5.4.26
   2,5-Diamino-6-(ribosylamino)-4-(3H)-pyrimidinone 5'-phosphate + H2O + H+ → 5-Amino-6-(5'-phosphoribosylamino)uracil + Ammonium  (cytosol)
   Genes: ribD

189. 5-amino-6-(5-phosphoribosylamino)uracil reductase, EC 1.1.1.193
   5-Amino-6-(5'-phosphoribosylamino)uracil + H+ + NADPH → 5-Amino-6-(5'-phosphoribitylamino)uracil + NADP+  (cytosol)
   Genes: ribD

190. Pyrimidine phosphatase, EC 3.1.3.104, 3.1.3.-
   5-Amino-6-(5'-phosphoribitylamino)uracil + H2O → 4-(1-D-Ribitylamino)-5-aminouracil + Phosphate  (cytosol)

191. GTP diphosphokinase, EC 2.7.6.5
   ATP + GTP → AMP + Guanosine 3'-diphosphate 5'-triphosphate + H+  (cytosol)
   Genes: relA

192. Guanosine 3'-diphosphate 5'-triphosphate 3'-diphosphatase, EC 3.1.7.2
   Guanosine 3'-diphosphate 5'-triphosphate + H2O → GTP + Diphosphate  (cytosol)
   Genes: spoT

193. Guanosine-5'-triphosphate,3'-diphosphate diphosphatase, EC 3.6.1.40, 3.6.1.11
   Guanosine 3'-diphosphate 5'-triphosphate + H2O → H+ + Phosphate + Guanosine 3',5'-bis(diphosphate)  (cytosol)
   Genes: gppA

194. Hydroxymethylpyrimidine kinase (ATP), EC 2.7.1.49
   4-Amino-5-hydroxymethyl-2-methylpyrimidine + ATP → 4-Amino-2-methyl-5-phosphomethylpyrimidine + ADP + H+  (cytosol)
   Genes: thiD or pdxK

195. Lipoate-ATP adenylate transferase, EC 6.3.1.20, 2.7.7.63
   ATP + Lipoate → Lipoyl-AMP + Diphosphate  (cytosol)
   Genes: lplA

196. Lipoyl-adenylate protein ligase
   Lipoyl-AMP → AMP + Lipoate (protein bound)  (cytosol)
   Genes: lplA

197. Lipoyl(octanoyl) transferase
   H+ + Octanoyl-ACP (n-C8:0ACP) → Acyl carrier protein + Octanoate (protein bound)  (cytosol)
   Genes: lipB

198. Isochorismate synthase, EC 5.4.4.2
   Chorismate ⇌ Isochorismate  (cytosol)
   Genes: menF

199. Isochorismatase, EC 3.3.2.1
   H2O + Isochorismate → 2,3-Dihydro-2,3-dihydroxybenzoate + Pyruvate  (cytosol)
   Genes: entB

200. Malonyl-CoA methyltransferase
   S-Adenosyl-L-methionine + Malonyl CoA → S-Adenosyl-L-homocysteine + Malonyl-CoA methyl ester  (cytosol)
   Genes: bioC

201. 3-Oxo-glutaryl-[ACP] methyl ester synthase
   H+ + Malonyl-[acyl-carrier protein] + Malonyl-CoA methyl ester → CO2 + CoA + 3-Oxo-glutaryl-[acyl-carrier protein] methyl ester  (cytosol)
   Genes: fabH

202. 3-Oxo-glutaryl-[ACP] methyl ester reductase
   H+ + NADPH + 3-Oxo-glutaryl-[acyl-carrier protein] methyl ester → 3-Hydroxyglutaryl-[acyl-carrier protein] methyl ester + NADP+  (cytosol)
   Genes: fabG

203. 3-Oxo-glutaryl-[ACP] methyl ester dehydratase, EC 4.2.1.59
   3-Hydroxyglutaryl-[acyl-carrier protein] methyl ester → Enoylglutaryl-[acyl-carrier protein] methyl ester + H2O  (cytosol)
   Genes: fabZ

204. Enoylglutaryl-[ACP] methyl ester reductase, EC 1.3.1.10
   Enoylglutaryl-[acyl-carrier protein] methyl ester + H+ + NADPH → Glutaryl-[acyl-carrier protein] methyl ester + NADP+  (cytosol)
   Genes: fabI

205. 3-Oxo-pimeloyl-[ACP] methyl ester synthase
   Glutaryl-[acyl-carrier protein] methyl ester + H+ + Malonyl-[acyl-carrier protein] → Acyl carrier protein + CO2 + 3-Oxo-pimeloyl-[acyl-carrier protein] methyl ester  (cytosol)
   Genes: fabB

206. 3-Oxo-pimeloyl-[ACP] methyl ester reductase
   H+ + NADPH + 3-Oxo-pimeloyl-[acyl-carrier protein] methyl ester → 3-Hydroxypimeloyl-[acyl-carrier protein] methyl ester + NADP+  (cytosol)
   Genes: fabG

207. 3-Oxo-pimeloyl-[ACP] methyl ester dehydratase, EC 4.2.1.59
   3-Hydroxypimeloyl-[acyl-carrier protein] methyl ester → Enoylpimeloyl-[acyl-carrier protein] methyl ester + H2O  (cytosol)
   Genes: fabZ

208. Enoylpimeloyl-[ACP] methyl ester reductase, EC 1.3.1.10
   Enoylpimeloyl-[acyl-carrier protein] methyl ester + H+ + NADPH → NADP+ + Pimeloyl-[acyl-carrier protein] methyl ester  (cytosol)
   Genes: fabI

209. Pimeloyl-[ACP] methyl ester esterase, EC 3.1.1.85
   H2O + Pimeloyl-[acyl-carrier protein] methyl ester → Methanol + Pimeloyl-[acyl-carrier protein]  (cytosol)
   Genes: EcE24377A_3887

210. Isochorismate synthase, EC 5.4.4.2
   Chorismate → Isochorismate  (cytosol)
   Genes: entC

211. 3-methyl-2-oxobutanoate hydroxymethyltransferase, EC 2.1.2.11
   3-Methyl-2-oxobutanoate + H2O + 5,10-Methylenetetrahydrofolate → 2-Dehydropantoate + 5,6,7,8-Tetrahydrofolate  (cytosol)
   Genes: panB

212. 2-dehydropantoate 2-reductase, EC 1.1.1.169
   2-Dehydropantoate + H+ + NADPH → NADP+ + (R)-Pantoate  (cytosol)
   Genes: panE or ilvC

213. NAD diphosphatase, EC 3.6.1.22, 3.6.1.9
   H2O + NAD+ → AMP + 2 H+ + NMN  (cytosol)
   Genes: nudC or ligA

214. Nicotinamide-nucleotide adenylyltransferase, EC 2.7.7.18, 2.7.7.1
   ATP + H+ + NMN → NAD+ + Diphosphate  (cytosol)
   Genes: nadR or nadD

215. Nicotinamide-nucleotide amidase, EC 3.5.1.42
   H2O + NMN → Ammonium + Nicotinate D-ribonucleotide  (cytosol)

216. NMN nucleosidase, EC 3.2.2.14
   H2O + NMN → H+ + Nicotinamide + Alpha-D-Ribose 5-phosphate  (cytosol)

217. Nicotinamidase, EC 3.5.1.19
   H2O + Nicotinamide → Nicotinate + Ammonium  (cytosol)
   Genes: pncA

218. NAD kinase, EC 2.7.1.23
   ATP + NAD+ → ADP + H+ + NADP+  (cytosol)
   Genes: ppnK

219. NAD nucleosidase, EC 3.5.1.-, 3.2.2.5, 3.2.2.6
   H2O + NAD+ → ADPribose + H+ + Nicotinamide  (cytosol)

220. NADP phosphatase, EC 3.1.3.2, 3.1.3.-, 3.1.3.1
   H2O + NADP+ → NAD+ + Phosphate  (cytosol)

221. NAD synthase (nh3), EC 6.3.5.1, 6.3.1.5
   ATP + Deamino-NAD+ + Ammonium → AMP + H+ + NAD+ + Diphosphate  (cytosol)
   Genes: nadE

222. Octanoate non-lipoylated apo domain ligase
   ATP + H+ + Octanoate (n-C8:0) → AMP + Octanoate (protein bound) + Diphosphate  (cytosol)
   Genes: lplA

223. Tyrosine lyase, EC 4.1.99.19
   S-Adenosyl-L-methionine + NADPH + L-Tyrosine → P-Cresol + 5'-Deoxyadenosine + Dehydroglycine + H+ + L-Methionine + NADP+  (cytosol)
   Genes: thiG

224. Thiamine kinase, EC 2.7.1.89
   ATP + Thiamin → ADP + H+ + Thiamin monophosphate  (cytosol)
   Genes: thiK

225. Biotin sulfoxide reductase
   D-biotin d-sulfoxide + H+ + NADH → Biotin + H2O + NAD+  (cytosol)
   Genes: bisC

226. Ribosylnicotinamide kinase, EC 2.7.1.22
   ATP + N Ribosylnicotinamide → ADP + H+ + NMN  (cytosol)
   Genes: nadR

227. Nmn hydrolysis, EC 3.1.3.5, 3.1.3.-
   H2O + NMN → Phosphate + N Ribosylnicotinamide  (extracellular space)
   Genes: queD

228. Biotin sulfoxide reductase, EC 1.-.-.-
   D-biotin d-sulfoxide + H+ + NADPH → Biotin + H2O + NADP+  (cytosol)
   Genes: bisC